1,4-dihydroxy-2-naphthoate biosynthesis in Staphylococcus aureus (strain USA300)

Class: Quinol/quinone metabolism

Sub-pathway: 1,4-dihydroxy-2-naphthoate from chorismate
Step 2 of 7: 2-succinyl-5-enolpyruvyl-6-hydroxy-3-cyclohexene-1-carboxylate synthase, gene menD (SAUSA300_0946), UniProt Q2FI34, EC 2.2.1.9
  isochorismate + 2-oxoglutarate + H(+) = 5-enolpyruvoyl-6-hydroxy-2-succinyl-cyclohex-3-ene-1-carboxylate + CO2 [RHEA:25593]
  Cofactors: Mg(2+), Mn(2+), thiamine diphosphate
  Evidence for the pathway: by sequence model
Step 5 of 7: 2-succinylbenzoate--CoA ligase, gene menE (SAUSA300_1737), UniProt Q2FFU9, EC 6.2.1.26
  2-succinylbenzoate + ATP + CoA = 2-succinylbenzoyl-CoA + AMP + diphosphate [RHEA:17009]
  Function: Converts 2-succinylbenzoate (OSB) to 2-succinylbenzoyl-CoA (OSB-CoA).
  Evidence for the pathway: by sequence model
